Reaction: Hydroxy metabolite of nifedipine (MNXM1093430) [side 1] = Hydroxy metabolite of nifedipine (MNXM1093430) [side 2]
Mass and charge balanced. Transport between compartments.
Compounds:
- Hydroxy metabolite of nifedipine (MNXM1093430; biggM:nfdoh)

The same reaction in each source database:
- BiGG: Hydroxy metabolite of nifedipine [model boundary] = Hydroxy metabolite of nifedipine [extracellular]
- BiGG: Hydroxy metabolite of nifedipine [cytosol] = Hydroxy metabolite of nifedipine [endoplasmic reticulum]
- BiGG: Hydroxy metabolite of nifedipine [extracellular] = Hydroxy metabolite of nifedipine [cytosol]

Names: Exchange reaction of hydroxy metabolite of nifedipine in portal vein; Exit of hydroxy metabolite of nifedipine into portal vein

Source identifiers: BiGG EX_nfdoh_e, BiGG NFDOHitr, BiGG NFDOHtep
MetaNetX MNXR156945
